Curated chemical-gene interactions, Comparative Toxicogenomics Database
Organism: Mus musculus

The compound results in increased expression of mRNA:
- Lep, Nox4, Ptgs2 (PMID 30728429)
- Fabp4 (PMID 26135921)

The compound results in decreased expression of mRNA:
- Adipoq (PMID 30728429)
- Dlk1 (PMID 26135921)

The compound results in decreased methylation of promoter:
- Il6, Ptgs2 (PMID 30728429)

The compound results in increased activity of protein:
- Pparg (PMID 26135921)

Interactions in context:
- the compound results in decreased expression of and results in decreased secretion of ADIPOQ protein (PMID 30728429)
- the compound results in increased expression of and results in increased secretion of IL6 protein (PMID 30728429)
- the compound results in increased expression of and results in increased secretion of LEP protein (PMID 30728429)

Effects on cell and tissue processes:
- the compound results in decreased bone development, in Bone and Bones (PMID 30728429)
- the compound results in decreased bone mineralization, in Bone and Bones (PMID 30728429)
- the compound results in increased fat pad development, in Adipose Tissue (PMID 30728429)
- [the compound affects phospholipid metabolic process] which results in increased secretion of Phosphatidylcholines, in Plasma (PMID 30728429)
- [the compound affects phospholipid metabolic process] which results in increased secretion of Phosphatidylethanolamines, in Plasma (PMID 30728429)
- [the compound co-treated with sorbitan monooleate] results in increased positive regulation of fat cell differentiation, in 3T3-L1 Cells (PMID 27131391)
- the compound results in increased positive regulation of fat cell differentiation, in 3T3-L1 Cells (PMID 26135921, 27131391)

Compound: Dioctyl Sulfosuccinic Acid (MeSH D004143)
